MNXR146074: Phospholipase A1 (phosphatidate, n-C16:0) (periplasm)

Reaction: hexadecanoate + 2-hexadecanoyl-sn-glycerol 3-phosphate = 1,2-dihexadecanoyl-sn-glycero-3-phosphate + H2O
Not balanced or not checked.
EC numbers: 3.1.1.32 (phospholipase A1)

The same reaction in each source database:
- BiGG PLIPA1A160pp (Phospholipase A1 (phosphatidate, n-C16:0) (periplasm)): 2-hexadecanoyl-sn-glycerol 3-phosphate + Hexadecanoate (n-C16:0) = H2O H2O + 1,2-dihexadecanoyl-sn-glycerol 3-phosphate
